References for The Proton-pumping H2:Sulfur Oxidoreductase (H+-HSO) Family (TC 9.C.16)
============================================================

Küper, U., C. Meyer, V. Müller, R. Rachel, and H. Huber. (2010). Energized outer membrane and spatial separation of metabolic processes in the hyperthermophilic Archaeon Ignicoccus hospitalis. Proc. Natl. Acad. Sci. USA 107: 3152-3156.